Pathway figure: Cell-intrinsic PD-L1 in modulating signaling pathway
Paper: The Prognostic and Therapeutic Value of PD-L1 in Glioma. Ruo Qiao Chen, et al. Front Pharmacol. 2018;9:1503. PMC6333638, F3
Possible Homo sapiens genes, matched automatically to the figure's text: STAT3, BMI1, NANOG, MTOR, C4A
Possible Mus musculus genes, matched automatically to the figure's text: ras, Stat3, Bmi1, Nanog, Mtor, C4a

Caption: The role of cell-intrinsic PD-L1 in modulating signaling pathway. Dashed lines: unknown mechanisms. →, induction or activation; →, binding.
